A lipid-related gene of Arabidopsis thaliana (LIPID MAPS Proteome Database).

GO function: phosphatase activity (IDA); protein tyrosine phosphatase activity (IEA); protein tyrosine/serine/threonine phosphatase activity (IEA)
GO process: pollen development (IMP)
Domains: C2 domain; Dual specificity phosphatase, catalytic domain; Protein-tyrosine phosphatase, active site; Protein-tyrosine phosphatase-like; Tensin phosphatase, C2 domain; Tensin phosphatase, lipid phosphatase domain

Name of this entry: PTEN1, protein PHOSPHATASE AND TENSIN HOMOLOG DELETED ON CHROMOSOME TEN 1 (Arabidopsis thaliana).